EC 2.4.1.48: heteroglycan alpha-mannosyltransferase (BRENDA)
Reaction: GDP-mannose + heteroglycan = GDP + 2(or 3)-alpha-D-mannosyl-heteroglycan
Class: Transferases > Glycosyltransferases > Hexosyltransferases
Synonyms: GDP mannose alpha-mannosyltransferase, guanosine diphosphomannose-heteroglycan alpha-mannosyltransferase, mannosyltransferase, guanosine diphosphomannose-heteroglycan alpha-

Ankel, H.; Ankel, E.; Schutzbach, J.S. Mannosyl transfer in Cryptococcus laurentii (1970), J. Biol. Chem., 245, 3945-3955.
Organisms: Cryptococcus laurentii var. flavescens, Cryptococcus laurentii var. flavescens NRRL Y-1401
Protein: NRRL Y-1401 [Cryptococcus laurentii var. flavescens, Cryptococcus laurentii var. flavescens NRRL Y-1401]
Natural substrates and products: GDP-mannose + heteroglycan -> GDP + 1,2(or 1,3)-alpha-D-mannosylheteroglycan [Cryptococcus laurentii var. flavescens, Cryptococcus laurentii var. flavescens NRRL Y-1401]
Substrates and products: GDP-mannose + heteropolysaccharide -> GDP + 1,2(or 1,3)-alpha-D-mannosylheteropolysaccharide (heteropolysaccharide containing mannosyl, galactosyl, xylosyl units) [Cryptococcus laurentii var. flavescens, Cryptococcus laurentii var. flavescens NRRL Y-1401]; mannose-1-phosphate and mannose are no substrates [Cryptococcus laurentii var. flavescens, Cryptococcus laurentii var. flavescens NRRL Y-1401]
Metals and ions: Ca2+ (20 mM, required, 15% of activity compared to Mn2+) [Cryptococcus laurentii var. flavescens]; Co2+ (20 mM, required, 16% of activity compared to Mn2+) [Cryptococcus laurentii var. flavescens]; Cu2+ (20 mM, required, about 1% of activity compared to Mn2+) [Cryptococcus laurentii var. flavescens]; Mg2+ (20 mM, required, 35% of activity compared to Mn2+) [Cryptococcus laurentii var. flavescens]; Mn2+ (20 mM, required, 100% activity) [Cryptococcus laurentii var. flavescens]; absolute requirement for a divalent cation [Cryptococcus laurentii var. flavescens]; Ni2+ (20 mM, required, 4% of activity compared to Mn2+) [Cryptococcus laurentii var. flavescens]; Zn2+ (20 mM, required, 16% of activity compared to Mn2+) [Cryptococcus laurentii var. flavescens]
KM: 0.14 mM for GDP-mannose [Cryptococcus laurentii var. flavescens]
Localisation: membrane (cell wall associated) [Cryptococcus laurentii var. flavescens]
pH optimum: 7.5 [Cryptococcus laurentii var. flavescens]
pH range: 6-10 (20% of maximal activity at pH 6 and pH 10) [Cryptococcus laurentii var. flavescens]
Temperature optimum: 25 °C (assay at) [Cryptococcus laurentii var. flavescens]
Stability: repeated freezing and thawing reduces activity [Cryptococcus laurentii var. flavescens]
Storage: -20°C, stable for at least 4 weeks [Cryptococcus laurentii var. flavescens]
Purification: partial [Cryptococcus laurentii var. flavescens]

Lehle, L.; Tanner, W. Membrane-bound mannosyl transferase in yeast glycoprotein biosynthesis (1974), Biochim. Biophys. Acta, 350, 225-235.
Organisms: Saccharomyces cerevisiae, Saccharomyces cerevisiae 66.24
Substrates and products: GDP-mannose + mannose -> GDP + O-alpha-D-mannosyl-1,2-mannose [Saccharomyces cerevisiae, Saccharomyces cerevisiae 66.24]; GDP-mannose + methyl-alpha-D-mannoside -> ? [Saccharomyces cerevisiae, Saccharomyces cerevisiae 66.24]
Metals and ions: Mn2+ (essential for reaction, cannot be replaced by Mg2+) [Saccharomyces cerevisiae]
KM: 0.25 mM for GDPmannose [Saccharomyces cerevisiae]
pH optimum: 8 (formation of mannobiose) [Saccharomyces cerevisiae]
pH range: 6-8.5 (50% of maximal activity at pH 6, 90% of maximal activity at pH 8.5) [Saccharomyces cerevisiae]
Purification: partial [Saccharomyces cerevisiae]